Pathway: (R)-pantothenate biosynthesis
Organism: Escherichia coli O157:H7 (strain EC4115 / EHEC)

Class: Cofactor biosynthesis

Sub-pathway: (R)-pantoate from 3-methyl-2-oxobutanoate
Step 1 of 2: 3-methyl-2-oxobutanoate hydroxymethyltransferase, gene panB (ECH74115_0143), UniProt B5YZH1, EC 2.1.2.11
  (6R)-5,10-methylene-5,6,7,8-tetrahydrofolate + 3-methyl-2-oxobutanoate + H2O = 2-dehydropantoate + (6S)-5,6,7,8-tetrahydrofolate [RHEA:11824]
  Cofactors: Mg(2+)
  Location: Cytoplasm
  Evidence for the pathway: by sequence model

Sub-pathway: beta-alanine from L-aspartate
Step 1 of 1: Aspartate 1-decarboxylase, gene panD (ECH74115_0139), UniProt B5YZG7, EC 4.1.1.11
  L-aspartate + H(+) = beta-alanine + CO2 [RHEA:19497]
  Cofactors: pyruvate
  Location: Cytoplasm
  Evidence for the pathway: by sequence model

Sub-pathway: (R)-pantothenate from (R)-pantoate and beta-alanine
Step 1 of 1: Pantothenate synthetase, gene panC (ECH74115_0142), UniProt B5YZH0, EC 6.3.2.1
  (R)-pantoate + beta-alanine + ATP = (R)-pantothenate + AMP + diphosphate + H(+) [RHEA:10912]
  Location: Cytoplasm
  Function: Catalyzes the condensation of pantoate with beta-alanine in an ATP-dependent reaction via a pantoyl-adenylate intermediate.
  Evidence for the pathway: by sequence model
